Curated chemical-gene interactions, Comparative Toxicogenomics Database
Organism: Cavia porcellus

The compound binds to protein:
- DRD2 (PMID 6147851)

Compound: acetophenazine (MeSH C100162)
